TTF2 (transcription termination factor, RNA polymerase II)
Signalling relations curated in SPIKE. Organism: Homo sapiens.

Upstream: MYC activates (+) TTF2 by transcription regulation. MYC putative target genes [Zeller 2006, PMID 17093053]
Interacts with: SMAD7 (Y2H) [PMID 15231748]; DRAP1 (IP) [PMID 16713569]; SMAD1 (Y2H) [PMID 15231748]; MATR3 (IP) [PMID 16713569]; SKIL (Y2H) [PMID 15231748]